MNXR172511: aralkylamine N-acetyltransferase

Reaction: N-Acetyltryptamine + CoA = acetyl-CoA + tryptamine
Not balanced or not checked.
Compounds:
- N-Acetyltryptamine (MNXM1099964; sabiorkM:30539)
- CoA (MNXM727276; chebi:57287), C21H32N7O16P3S, charge -4, SMILES CC(C)(COP(=O)([O-])OP(=O)([O-])OC[C@H]1O[C@@H](N2C=NC3=C2N=CN=C3N)[C@H](O)[C@@H]1OP(=O)([O-])[O-])[C@@H](O)C(=O)NCCC(=O)NCCS
- acetyl-CoA (MNXM1104266; chebi:57288), C23H34N7O17P3S, charge -4, SMILES CC(=O)SCCNC(=O)CCNC(=O)[C@H](O)C(C)(C)COP(=O)([O-])OP(=O)([O-])OC[C@H]1O[C@@H](N2C=NC3=C2N=CN=C3N)[C@H](O)[C@@H]1OP(=O)([O-])[O-]
- tryptamine (MNXM806; chebi:57887), C10H13N2, charge 1, SMILES [NH3+]CCC1=CNC2=CC=CC=C12
EC numbers: 2.3.1.87 (aralkylamine N-acetyltransferase)

The same reaction in each source database:
- SABIO-RK 14676: Acetyl-CoA + Tryptamine = Coenzyme A + N-Acetyltryptamine
